Pathway figure: Interactions between Tryptophan Metabolism, the Gut Microbiome and the Immune System as Potential Drivers of Non-Alcoholic Fatty Liver Disease (NAFLD) and Metabolic Diseases
Paper: Interactions between Tryptophan Metabolism, the Gut Microbiome and the Immune System as Potential Drivers of Non-Alcoholic Fatty Liver Disease (NAFLD) and Metabolic Diseases. Charlotte Teunis, et al. Metabolites. 2022 Jun;12(6):514. PMC9227929, F2
Text mining of the figure suggests these Homo sapiens genes: IDO2, IDO1, ID2
Text mining of the figure suggests these Mus musculus genes: Ido2, Ido1, Id2

Caption: Kynurenine pathway Abbreviations: IDO; indoleamine 2-3-dioxygenase, TDO; tryptophan 2,3-dioxygenase.
